Participants:
- L-idarate [L-idarate(2−)]: CHEBI:21332; formula C6H8O8, charge -2; SMILES O=C([O-])[C@H](O)[C@@H](O)[C@H](O)[C@@H](O)C(=O)[O-]
- D-glucarate [D-glucarate(2−)]: CHEBI:30612; formula C6H8O8, charge -2; SMILES O=C([O-])[C@@H](O)[C@@H](O)[C@H](O)[C@@H](O)C(=O)[O-]
Reaction SMILES (left to right): O=C([O-])[C@H](O)[C@@H](O)[C@H](O)[C@@H](O)C(=O)[O-]>>O=C([O-])[C@@H](O)[C@@H](O)[C@H](O)[C@@H](O)C(=O)[O-]
Status: approved, chemically balanced.

Enzymes curated in Swiss-Prot (7 proteins, 6 organisms):
- Escherichia coli (strain K12): gudD, Glucarate dehydratase (P0AES2; experimental; PMID:9772162); gudX, Glucarate dehydratase-related protein (Q46915; experimental; PMID:9772162)
- Acinetobacter baylyi (strain ATCC 33305 / BD413 / ADP1): gudD, Glucarate dehydratase (Q6FFQ2; by similarity)
- Bacillus subtilis (strain 168): gudD, Probable glucarate dehydratase (P42238; by similarity)
- Escherichia coli O157:H7: gudD, Glucarate dehydratase (P0AES3; by similarity)
- Pseudomonas putida (Arthrobacter siderocapsulatus): gudD, Glucarate dehydratase (P42206; by similarity)
- Streptomyces coelicolor (strain ATCC BAA-471 / A3(2) / M145): gudD, Probable glucarate dehydratase (Q9RDE9; by similarity)

Literature: PMID:9772162

These participants make up RHEA:35619: L-idarate = D-glucarate
Cross-references: EcoCyc RXN0-5285; MetaCyc RXN0-5285
